The pentose phosphate pathway and pyruvate carboxylation after neonatal hypoxic-ischemic brain injury
The pentose phosphate pathway and pyruvate carboxylation after neonatal hypoxic-ischemic brain injury. Eva MF Brekke, et al. J Cereb Blood Flow Metab. 2014 Apr;34(4):724-734. PMC3982102, Figure 2

The major overall metabolic changes in the ipsilateral and contralateral hemispheres of animals subjected to hypoxia-ischemia (HI) (n=9) compared with sham-operated animals (n=8) (ipsilateral versus ipsilateral and contralateral versus contralateral) based on results presented in and . Results are presented as the percent change relative to sham. The measure of variance is the s.e.m. as the percent of control. The values are based on the sum of amounts of several labeled metabolites except from the values for glucose, which are only based on changes in amounts of [1,2-13C]glucose. Glycolysis: sum of [2,3-13C]lactate and [2,3-13C]alanine. PPP: sum of [4-13C]glutamate, [4-13C]glutamine, [2-13C]GABA, [3-13C]lactate, and [3-13C]alanine. PC: sum of [2,3-13C]glutamate, [2,3-13C]glutamine, and [2,3-13C]aspartate. PDH: sum of [4,5-13C]glutamate, [4,5-13C]glutamine, [1,2-13C]GABA, [1,2-13C]aspartate, and [3,4-13C]aspartate. To test for differences, an unpaired Student's t-test was applied. *P<0.05, **P<0.01, ***P<0.001. The metabolic pathway is marked as ‘n.s.' when no significant differences were found. n.s., not significantly different from control; PC, pyruvate carboxylase; PDH, pyruvate dehydrogenase; PPP, pentose phosphate pathway.

Text mining of the figure suggests these Homo sapiens genes: DLAT, PLXNA3, PDHB, DLD, PC, PDHA1, PDHX, PDHA2
